Curated chemical-gene interactions, Comparative Toxicogenomics Database
Organism: Mus musculus

Effects on cell and tissue processes:
- the compound inhibits the reaction [[Dexamethasone co-treated with 1-Methyl-3-isobutylxanthine co-treated with INS protein] results in increased cell differentiation], in 3T3-L1 Cells (PMID 11416043)

Compound: PD 068235 (MeSH C430895)
